# C1b-C8x:*-*:C5a+C5a-C8y+C8y; C1b-C8x:*-*:C5a+C8y-C8y+C8y; C1b-C8y:*-C8y:C5a+C5a-C5a+C8y; C1b-C8y:*-C8y:C5a+C5a-C8y+C8y; C5a-C6a:S2a+*-*+O6a:C1b+O5a-C1b+O6a; C5a-C8y:*-*:C1b+C1b+O5a-C8y+C8y+O1a; C5a-C8y:*-*:C1b+C8y+O5a-C8y+C8y+O1a; C5a-C8y:O5a+*-*+C8y:C1b+C1b-C1b+C8x; C5a-C8y:O5a+*-*+C8y:C1b+C1b-C8x+C8x
KEGG reaction class RC02517 (atom-type changes at the reaction centre, the different atoms and the matched atoms)

Substrate-product pairs
* 7,12-Decaketide intermediate 1 / Decaketide tricyclic intermediate

Reactions
* 7,12-Decaketide intermediate 1 <=> Decaketide tricyclic intermediate (R09350)

Pathways
* Biosynthesis of type II polyketide products (rn01057)
* Metabolic pathways (rn01100)
* Biosynthesis of secondary metabolites (rn01110)

Orthologs
* cyclase (K14250)
